MNXR205419: reaction in the MetaNetX namespace

Reaction: (S)-carnitine (MNXM1105736) [side 1] + (13Z)-Docos-13-enoylcarnitine (MNXM1505078) [side 2] = (S)-carnitine (MNXM1105736) [side 2] + (13Z)-Docos-13-enoylcarnitine (MNXM1505078) [side 1]
Mass and charge balanced. Transport between compartments.
Compounds:
- (S)-carnitine (MNXM1105736; chebi:11060), C7H15NO3, charge 0, SMILES C[N+](C)(C)C[C@@H](O)CC(=O)[O-]
- (13Z)-Docos-13-enoylcarnitine (MNXM1505078; hmdb:HMDB0241601), C29H55NO4, charge 0, SMILES CCCCCCCCC=CCCCCCCCCCCCC(=O)OC(CC(=O)[O-])C[N+](C)(C)C

The same reaction in each source database:
- VMH HMR_2706: L-Carnitine [cytosol] + Docosenoylcarnitine [mitochondrion] => L-Carnitine [mitochondrion] + Docosenoylcarnitine [cytosol]
- VMH HMR_2853: L-Carnitine [cytosol] + Docosenoylcarnitine [endoplasmic reticulum] => L-Carnitine [endoplasmic reticulum] + Docosenoylcarnitine [cytosol]
